Reaction: H(+) + 2,6-dichloroindophenol + NADPH = Reduced 2,6-Dichlorophenolindophenol + NADP(+)
Mass and charge balanced.
Compounds:
- H(+) (MNXM1; mnx:PROTON), H, charge 1, SMILES [H+]
- 2,6-dichloroindophenol (MNXM4271; chebi:945), C12H7Cl2NO2, charge 0, SMILES O=C1C(Cl)=CC(=NC2=CC=C(O)C=C2)C=C1Cl
- NADPH (MNXM738702; chebi:57783), C21H26N7O17P3, charge -4, SMILES NC(=O)C1=CN([C@@H]2O[C@H](COP(=O)([O-])OP(=O)([O-])OC[C@H]3O[C@@H](N4C=NC5=C4N=CN=C5N)[C@H](OP(=O)([O-])[O-])[C@@H]3O)[C@@H](O)[C@H]2O)C=CC1
- Reduced 2,6-Dichlorophenolindophenol (MNXM3706; chebi:179421), C12H9Cl2NO2, charge 0, SMILES OC1=CC=C(NC2=CC(Cl)=C(O)C(Cl)=C2)C=C1
- NADP(+) (MNXM5; chebi:58349), C21H25N7O17P3, charge -3, SMILES NC(=O)C1=CC=C[N+]([C@@H]2O[C@H](COP(=O)([O-])OP(=O)([O-])OC[C@H]3O[C@@H](N4C=NC5=C4N=CN=C5N)[C@H](OP(=O)([O-])[O-])[C@@H]3O)[C@@H](O)[C@H]2O)=C1

The same reaction in each source database:
- SABIO-RK: H+ + NADPH + 2,6-Dichloroindophenol = NADP+ + Reduced 2,6-dichlorophenolindophenol

Names: ferredoxin--NADP(+) reductase; NADPH--hemoprotein reductase
EC numbers: 1; 1.18.1.2 (ferredoxin--NADP(+) reductase); 1.6.2.4 (NADPH--hemoprotein reductase)
Source identifiers: SABIO-RK 11487
MetaNetX MNXR130540
